# Ras association domain-containing protein 6
KEGG ortholog K09854
Symbol: RASSF6

[Pathways]
* Hippo signaling pathway (map04390)
* Hippo signaling pathway - multiple species (map04392)

[Genes in model organisms]
* Homo sapiens (human): RASSF6
* Mus musculus (house mouse): Rassf6
* Rattus norvegicus (rat): Rassf6
* Danio rerio (zebrafish): rassf6

[References]
* Ikeda M et al. Ras-association domain family protein 6 induces apoptosis via both caspase-dependent and caspase-independent pathways. Exp Cell Res 313:1484-95 (2007) doi:10.1016/j.yexcr.2007.02.013
